Organism: Escherichia coli O6:H1 (strain CFT073 / ATCC 700928 / UPEC)

Sub-pathway: GMP from XMP (L-Gln route)
Step 1 of 1: GMP synthase [glutamine-hydrolyzing], gene guaA (c3026), UniProt P64294, EC 6.3.5.2
  XMP + L-glutamine + ATP + H2O = GMP + L-glutamate + AMP + diphosphate + 2 H(+) [RHEA:11680]
  Evidence for the pathway: by sequence model

Pathway: GMP biosynthesis (purine metabolism) in Escherichia coli O6:H1 (strain CFT073 / ATCC 700928 / UPEC).
